Reaction: 2 Cyanide + Homocystine <-> Homocysteine + Thiocyanate + alpha-Amino-gamma-cyanobutanoate (SABIO-RK)